Non-canonical glutamine transamination sustains efferocytosis by coupling redox buffering to oxidative phosphorylation
Non-canonical glutamine transamination sustains efferocytosis by coupling redox buffering to oxidative phosphorylation. Johanna Merlin, et al. Nat Metab. ;3(10):1313-1326. PMC7611882, F4

To elucidate the origin of the mitochondrial reprogramming in Gls1-deficient macrophage (), we performed an RNA sequencing (RNA-seq) analysis of PCMs stimulated by IL-4 in vivo. Metabolic pathway enrichment analysis highlighted down-regulation of oxidative phosphorylation and GSH synthesis KEGG pathways (i.e, NADP, folate and GSH metabolism) in resting and reparative MacΔGls1 PCMs (). Thus, to dissect the interplay between the mitochondrial metabolic repurposing and the perturbation in antioxidant metabolism in MacΔGls1 macrophages, we next performed topological analyses using CoMBI-T profiling, and compared predictions to DreamBio that allows direct computational KEGG pathway mapping. CoMBI-T and DreamBio profiling analyses featured a link between MacΔGls1 PCM mitochondrial metabolic reprogramming and lower expression of TCA cycle and aspartate-arginino-succinate (AAS) shunt genes. These genes are interconnected to metabolism of glutamine per se, carbohydrates, hexosamine and fatty acids (). CoMBI-T predictions also revealed that the redox status of reparative MacΔGls1 PCMs may connect to the one carbon cycle-centered module known to support the transsulfuration pathway (i.e, GSH synthesis) (). KEGG mapping with DreamBio offered an alternative visualization of the perturbed transcriptomic pathways in reparative Gls1-deficient macrophages and highlighted additional reactions that were not yet predicted (). For instance, in contrast to CoMBI-T, DreamBio analysis predicted downregulation of phosphogluconate dehydrogenase (Pgd) and malic enzyme (Me1) in reparative Gls1-deficient macrophages. These are two genes enconding enzymes that contribute to GSH salvage pathway through NADPH generation to efficiently supply reduced glutathione and maintain macrophage redox status (). Altogether, this unique approach helped to pinpoint the metabolic origin on how GLS1-dependent glutamine metabolism can integrate canonical mitochondrial reprogramming (i.e, TCA and AAS shunt) and non-canonical redox status (i.e, GSH synthesis and GSH salvage pathway) to support macrophage reparative function.

Text mining of the figure suggests these Homo sapiens genes: GATM, ODC1, CYP26B1, B3GNT5, ST3GAL2, CHKB, ASAH2, CERS6, CAD, PISD, DPM3, PLAT, ASPH, EXT1, ARSB, PIK3C3, LIAS, HACD4, CERS2, ELOVL7, ALDOA, NAGK, GALE, ESD, MTHFD1, SUCLG1, HK1, PGAM1, ACO2, ECHS1, HEXB, DGKG, ALDH2, POLA1, HAL, ACAD8, DBT, DPM1, ALG2, ACADM, ADPGK, MAPDA, ADSL, POLD3, PNP, POR, BCKDHB, GUK1, CBR1, ARG1, COASY, PSAT1, BST1, CD38
Text mining of the figure suggests these Mus musculus genes: Ad, Gatm, Odc1, Cyp26b1, B3gnt5, St3gal2, Chkb, Asah2, Cers6, Cad, Pisd, Dpm3, Plat, Asph, Ext1, Arsb, Pik3c3, Lias, Hacd4, Cers2, Elovl7, Aldoa, Nagk, fm, da, Gale, Esd, Mthfd1, Suclg1, Hk1, Pgam1, Aco2, Echs1, Hexb, Dgkg, Aldh2, Pola1, Hal, Acad8, Dbt, Dpm1, Alg2, Acadm, Adpgk, Mapda, Adsl, Ads1, Pold3, Pnp, Por, Bckdhb, Guk1, Pat, Cbr1, Gart, Arg1, Coasy, Psat1, Bst1, Cd38
